Disease: Parkes Weber syndrome
KEGG disease H00532
Category: Congenital malformation

Parkes Weber syndrome (PWS) is characterized by a large cutaneous vascular stain with multiple underlying subcutaneous and intramuscular arteriovenous fistulas (AVF), and overgrowth of the affected extremity. It has been reported that PWS is caused by RASA1 mutations.

[Genes]
- RASA1 (RAS p21 protein activator 1)

[Pathways]
- MAPK signaling pathway (hsa04010)

[Networks]
- MAPK signaling (nt06526)

[Classification]
- Human diseases in ICD-11 classification > 20 Developmental anomalies > Multiple developmental anomalies or syndromes > LD26  Syndromes with limb anomalies as a major feature
- Pathway-based classification of diseases > Signal transduction > nt06526  MAPK signaling

[Cross-references]
- ICD-11: LD26.60
- MeSH: D013341
- OMIM: 608355

[References]
- Brouillard P and Vikkula M. Genetic causes of vascular malformations. Hum Mol Genet 16 Spec No. 2:R140-9 (2007) PMID:17670762 [description, gene]
- Revencu N et al. Parkes Weber syndrome, vein of Galen aneurysmal malformation, and other fast-flow vascular anomalies are caused by RASA1 mutations. Hum Mutat 29:959-65 (2008) doi:10.1002/humu.20746
- Eerola I et al. Capillary malformation-arteriovenous malformation, a new clinical and genetic disorder caused by RASA1 mutations. Am J Hum Genet 73:1240-9 (2003) PMID:14639529 [gene]
